superpathway of hexuronide and hexuronate degradation

Source: MetaCyc pathway diagram

Identifier: GALACT-GLUCUROCAT-PWY

Processes:
1. a β-D-glucuronoside + H2O => D-glucopyranuronate + an alcohol
   catalysed by: UidA
2. D-glucopyranuronate => aldehydo-D-glucuronate
3. aldehydo-D-glucuronate <=> D-fructuronate
   catalysed by: UxaC; UxaC (needs or is activated by Zn2+) (inhibited by o-phenanthroline, Cu2+, Zn2+, 2-mercaptoethanol, p-chloromercuribenzoate, NaCN, EDTA, cys)
4. H+ + NADH + D-fructuronate <=> D-mannonate + NAD+
   catalysed by: UxuB; UxuB (needs or is activated by Ca2+, Mg2+, Zn2+, Mn2+) (inhibited by p-chloromercuribenzoate, NAD+, ATP)
5. D-mannonate => 2-dehydro-3-deoxy-D-gluconate + H2O
   catalysed by: UxuA (needs or is activated by D-tagaturonate, D-altronate, Fe2+, D-galacturonate, Mn2+, D-glucuronate) (inhibited by D-sorbitol, mannonic amide, p-chloromercuribenzoate, o-phenanthroline, glucuronamide, D-mannitol, D-gluconate); UxuA
6. aldehydo-D-galacturonate <=> D-tagaturonate
   catalysed by: UxaC; UxaC (inhibited by o-phenanthroline, 2-mercaptoethanol, Cu2+, EDTA, NaCN, p-chloromercuribenzoate, Zn2+, cys)
7. H+ + NADH + D-tagaturonate <=> D-altronate + NAD+
   catalysed by: UxaB (inhibited by p-chloromercuribenzoate, D-fructuronate, D-mannonate)
8. D-altronate => H2O + 2-dehydro-3-deoxy-D-gluconate
   catalysed by: UxaA (needs or is activated by Fe2+, Mn2+) (inhibited by D-arabinonate)
9. ATP + 2-dehydro-3-deoxy-D-gluconate => KDGP + H+ + ADP
   catalysed by: KdgK
10. KDGP => D-glyceraldehyde 3-phosphate + pyruvate
   catalysed by: 4-hydroxy-2-oxoglutarate aldolase / 2-dehydro-3-deoxy-phosphogluconate aldolase; KdgA; Eda (inhibited by D-gluconate 6-phosphate, D-glyceraldehyde 3-phosphate); Eda; DgaF
